Enzyme: Insr
Species: Rattus norvegicus
Database: iPTMnet
Note: the organism is that of the substrates

Substrates (phosphorylation sites) (2):
- Insr (insulin receptor): Y1190 (RLIMS-P); PMID 2449432
- Irs1 (insulin receptor substrate 1): Y460 (SIGNOR); Y608 (SIGNOR); Y628 (SIGNOR); Y939 (SIGNOR); Y987 (SIGNOR); PMID 7651388, 11416002
